LAT2: pathway-derived functional interactions
Reactome functional interaction network. Organism: Homo sapiens.

LAT2 is acted on by [activation, catalysis] IGHE, LYN, SYK.
LAT2 is acted on by [activation] FCER1A, FCER1G, MS4A2.
LAT2 is acted on by [catalysis] FYN, IGHV, IGHV1-2, IGHV1-46, IGHV1-69, IGHV2-5, IGHV2-70, IGHV3-11, IGHV3-13, IGHV3-23, IGHV3-30, IGHV3-33, IGHV3-48, IGHV3-53, IGHV3-7, IGHV3-9, IGHV4-34, IGHV4-39, IGHV4-59, IGHV7-81, IGKC, IGKV1-12, IGKV1-16, IGKV1-17, IGKV1-33, IGKV1-39, IGKV1-5, IGKV1D-12, IGKV1D-16, IGKV2-29, IGKV2-30, IGKV2D-28, IGKV2D-30, IGKV2D-40, IGKV3-11, IGKV3-15, IGKV3-20, IGKV3D-20, IGKV4-1, IGKV5-2, IGLC1, IGLC2, IGLC3, IGLC6, IGLC7, IGLV, IGLV1-40, IGLV1-44, IGLV1-47, IGLV1-51, IGLV2-11, IGLV2-14, IGLV2-23, IGLV2-8, IGLV3-1, IGLV3-19, IGLV3-21, IGLV3-25, IGLV3-27, IGLV6-57, IGLV7-43, V1-11, V1-13, V1-16, V1-20, V1-3, V1-5, V1-7, V1-9, V2-11, V2-15, V2-17, V2-19, V2-8, V3-2, V3-3, V3-4, V4-1, V4-2, V4-6, V5-1, V5-4, V5-6.
LAT2 is functionally linked, without direction, to [same complex, same reaction, shared input] GRB2, LCP2, PLCG1.
LAT2 is functionally linked, without direction, to [same complex, shared input] GAB2, PIK3CA, PIK3CB, PIK3R1, PIK3R2, SHC1, SOS1.
LAT2 is functionally linked, without direction, to [same reaction, shared input] LAT.
LAT2 is functionally linked, without direction, to [same reaction] BTK, VAV1.